Acyclovir
Canis lupus familiaris, Comparative Toxicogenomics Database, MeSH D000212

Acyclovir results in decreased activity of protein:
- AVP (PMID 2724137)
